Causal activity model. Organism: Homo sapiens.

1. double-stranded RNA immune receptor activity, enabled by NLRP6 [direct assay: PMID 34678144]
   occurs in: cytosol [PMID 31932628]
   part of: NLRP6 inflammasome complex assembly (part of defense response to virus) [PMID 34678144]
   directly positively regulates (+) step 2 (NLRP6 molecular condensate scaffold activity) [direct assay: PMID 34678144]

2. molecular condensate scaffold activity, enabled by NLRP6 [direct assay: PMID 34678144]
   occurs in: cytosol [PMID 34678144]
   part of: NLRP6 inflammasome complex assembly [PMID 34678144]
   directly positively regulates (+) step 3 (NLRP6 signaling adaptor activity) [direct assay: PMID 34678144]

3. signaling adaptor activity, enabled by NLRP6 [direct assay: PMID 34678144]
   input: PYCARD [PMID 34678144]
   part of: NLRP6 inflammasome complex assembly [PMID 34678144]
   is causally upstream of, positive effect (+) step 9 (CASP1 cysteine-type endopeptidase activity) [direct assay: PMID 34678144]; step 5 (CASP1 cysteine-type endopeptidase activity) [direct assay: PMID 33377178]; step 4 (CASP1 cysteine-type endopeptidase activity) [direct assay: PMID 34678144]

4. cysteine-type endopeptidase activity, enabled by CASP1 [direct assay: PMID 15326478]
   input: IL18 [PMID 15326478]
   occurs in: cytosol [PMID 20197547]
   part of: protein maturation (part of positive regulation of interleukin-18 production (part of positive regulation of inflammatory response)) [PMID 15326478]
   directly positively regulates (+) step 8 (IL18 cytokine activity) [direct assay: PMID 15326478]

5. cysteine-type endopeptidase activity, enabled by CASP1 [direct assay: PMID 32553275]
   input: GSDMD [PMID 32553275]
   part of: protein maturation (part of positive regulation of inflammatory response) [PMID 32553275]
   directly positively regulates (+) step 6 (GSDMD phosphatidylinositol-4,5-bisphosphate binding) [direct assay: PMID 26375003]

6. phosphatidylinositol-4,5-bisphosphate binding, enabled by GSDMD [direct assay: PMID 27281216]
   occurs in: plasma membrane [PMID 32109412]
   part of: pyroptotic inflammatory response [PMID 32109412]
   directly positively regulates (+) step 7 (GSDMD wide pore channel activity) [direct assay: PMID 27281216]

7. wide pore channel activity, enabled by GSDMD [direct assay: PMID 33883744]
   input: IL18 [PMID 33883744]; IL1B [PMID 33883744]
   occurs in: plasma membrane [PMID 33883744]
   part of: protein secretion (part of positive regulation of inflammatory response (part of pyroptotic inflammatory response)) [PMID 33883744]
   is causally upstream of, positive effect (+) step 10 (IL1B cytokine activity) [direct assay: PMID 33883744]; step 8 (IL18 cytokine activity) [direct assay: PMID 33883744]

8. cytokine activity, enabled by IL18 [direct assay: PMID 14528293]
   occurs in: extracellular region [PMID 33883744]
   part of: interleukin-18-mediated signaling pathway [PMID 14528293]

9. cysteine-type endopeptidase activity, enabled by CASP1 [direct assay: PMID 1574116]
   input: IL1B [PMID 15192144]
   occurs in: cytosol [PMID 20197547]
   part of: protein maturation (part of positive regulation of interleukin-1 beta production (part of positive regulation of inflammatory response)) [PMID 15326478]
   directly positively regulates (+) step 10 (IL1B cytokine activity) [direct assay: PMID 1574116]

10. cytokine activity, enabled by IL1B [direct assay: PMID 1919436]
   occurs in: extracellular region [PMID 33377178]
   part of: interleukin-1-mediated signaling pathway [PMID 1919436]

Gene products: CASP1, GSDMD, IL18, IL1B, NLRP6, PYCARD

Model: Activation of the NLRP6 inflammasome in response to double-stranded RNA (Human)